Automatic matches of the figure's words to Homo sapiens gene names (unchecked): SETD3, SRC, PAH

Caption: Blockage of VEGFR by SU5416 induced EndMT. VEGFR led to increased vascular permeability through the Scr/Yes1 pathway and enhanced HIFs activation. However, overexpressing VEGF SMCs ameliorated PH by inhibiting endothelial apoptosis via suppression of caspase‐3 expression. SETD3 bound to the promoter region of VEGF and inhibited VEGF expression and HIFs signaling. EndMT indicates endothelial‐to‐mesenchymal transition; HIF, hypoxia‐induced factor; PAH, pulmonary arterial hypertension; PH, pulmonary hypertension; SETD3, SET domain‐containing 3; SMC, smooth muscle cell; SU5416, Sugen5416; VEGF, vascular endothelial growth factor; and VEGFR, vascular endothelial growth factor receptor
Paper: Novel Insights Into Receptor Tyrosine Kinases in Pulmonary Arterial Hypertension. Wenze Wu, et al. J Am Heart Assoc. 2025 Aug 05;14(15). PMC12449923, F3
Pathway figure: Vascular endothelial growth factor receptor signaling contributes to pulmonary arterial hypertension progression
